Hydroquinone + Nitrite + 7 H+ + 6 e- <=> 4-Hydroxyaniline + 3 H2O
KEGG reaction R05482

Equation
Hydroquinone + Nitrite + 7 H+ + 6 e- <=> 4-Hydroxyaniline + 3 H2O

Compounds
- H2O (C00001, H2O)
- H+ (C00080, H)
- Nitrite (C00088, HNO2)
- Hydroquinone (C00530, C6H6O2)
- 4-Hydroxyaniline (C02372, C6H7NO)
- e- (C05359)

Substrate-product pairs
- Hydroquinone / 4-Hydroxyaniline (RC01393)
